Pyrilamine
Mus musculus, Comparative Toxicogenomics Database, MeSH D011738

Interactions in context:
- carebastine inhibits the reaction [SLC22A5 gene mutant form affects the transport of and affects the abundance of Pyrilamine] (PMID 19821448)
- Cyproheptadine affects the reaction [SLC22A5 gene mutant form affects the transport of and affects the abundance of Pyrilamine] (PMID 19821448)
- Diphenhydramine affects the reaction [SLC22A5 gene mutant form affects the transport of and affects the abundance of Pyrilamine] (PMID 19821448)
- Diphenhydramine inhibits the reaction [SLC22A5 gene mutant form affects the transport of and affects the abundance of Pyrilamine] (PMID 19821448)
- ebastine inhibits the reaction [SLC22A5 gene mutant form affects the transport of and affects the abundance of Pyrilamine] (PMID 19821448)
- Promethazine affects the reaction [SLC22A5 gene mutant form affects the transport of and affects the abundance of Pyrilamine] (PMID 19821448)
- Promethazine inhibits the reaction [SLC22A5 gene mutant form affects the transport of and affects the abundance of Pyrilamine] (PMID 19821448)
- SLC22A5 gene mutant form affects the transport of and affects the abundance of Pyrilamine (PMID 19821448)
- SLC22A5 protein affects the transport of and affects the abundance of Pyrilamine (PMID 19821448)
